MNXR104201: Galactose/N-acetylglucosamine 6-O-sulfotransferase, Golgi apparatus

Reaction: adenosine 3',5'-bisphosphate (MNXM1103458) + Keratan sulfate II biosynthesis, precursor 9 (MNXM12025) = 3'-phosphoadenylyl sulfate (MNXM1104555) + Keratan sulfate II biosynthesis, precursor 8 (MNXM12023)
Not balanced or not checked.
Compounds:
- adenosine 3',5'-bisphosphate (MNXM1103458; chebi:58343), C10H11N5O10P2, charge -4, SMILES NC1=NC=NC2=C1N=CN2[C@@H]1O[C@H](COP(=O)([O-])[O-])[C@@H](OP(=O)([O-])[O-])[C@H]1O
- Keratan sulfate II biosynthesis, precursor 9 (MNXM12025; biggM:ksii_core2_pre9)
- 3'-phosphoadenylyl sulfate (MNXM1104555; chebi:58339), C10H11N5O13P2S, charge -4, SMILES NC1=NC=NC2=C1N=CN2[C@@H]1O[C@H](COP(=O)([O-])OS(=O)(=O)[O-])[C@@H](OP(=O)([O-])[O-])[C@H]1O
- Keratan sulfate II biosynthesis, precursor 8 (MNXM12023; biggM:ksii_core2_pre8)

The same reaction in each source database:
- BiGG S6T2g (Galactose/N-acetylglucosamine 6-O-sulfotransferase, Golgi apparatus): H+ + Keratan sulfate II biosynthesis, precursor 9 + Adenosine 3',5'-bisphosphate = Keratan sulfate II biosynthesis, precursor 8 + 3'-Phosphoadenylyl sulfate
